DsrC-sulfur-carrier-proteins (cpd26986) in ModelSEED biochemistry

MetaCyc DsrC-sulfur-carrier-proteins

Formed in:
- 3 H2O + DsrC-persulfides <=> Sulfite + DsrC-sulfur-carrier-proteins (rxn22233, EC 1.8.99.1)
- DsrC-disulfide-form <=> DsrC-sulfur-carrier-proteins (rxn22235)
Consumed in:
- DsrC-sulfur-carrier-proteins + DsrEFH-Persulfides <=> DsrC-persulfides + DsrEFH-Complexes (rxn22253)